bis(myo-inositol) 1,3'-phosphate + GDP-alpha-D-mannose = 2-O-(beta-D-mannosyl)-bis(myo-inositol) 1,3'-phosphate + GDP + H(+)
Rhea reaction RHEA:59080

Left side:
- bis(myo-inositol) 1,3'-phosphate: CHEBI:142886; formula C12H22O14P, charge -1; SMILES O=P([O-])(O[C@@H]1[C@H](O)[C@H](O)[C@@H](O)[C@H](O)[C@H]1O)O[C@@H]1[C@@H](O)[C@H](O)[C@@H](O)[C@H](O)[C@@H]1O
- GDP-alpha-D-mannose [GDP-α-D-mannose(2−)]: CHEBI:57527; formula C16H23N5O16P2, charge -2; SMILES Nc1nc2c(ncn2[C@@H]2O[C@H](COP(=O)([O-])OP(=O)([O-])O[C@H]3O[C@H](CO)[C@@H](O)[C@H](O)[C@@H]3O)[C@@H](O)[C@H]2O)c(=O)[nH]1
Right side:
- 2-O-(beta-D-mannosyl)-bis(myo-inositol) 1,3'-phosphate [2-O-(β-D-mannosyl)-bis(myo-inositol) 1,3'-phosphate]: CHEBI:142888; formula C18H32O19P, charge -1; SMILES O=P([O-])(O[C@@H]1[C@H](O)[C@H](O)[C@@H](O)[C@H](O)[C@H]1O)O[C@@H]1[C@@H](O)[C@H](O)[C@@H](O)[C@H](O)[C@@H]1O[C@H]1O[C@H](CO)[C@@H](O)[C@H](O)[C@@H]1O
- GDP [GDP(3−)]: CHEBI:58189; formula C10H12N5O11P2, charge -3; SMILES Nc1nc2c(ncn2[C@@H]2O[C@H](COP(=O)([O-])OP(=O)([O-])[O-])[C@@H](O)[C@H]2O)c(=O)[nH]1
- H(+) [hydron]: CHEBI:15378; formula H, charge 1; SMILES [H+]
Reaction SMILES (left to right): O=P([O-])(O[C@@H]1[C@H](O)[C@H](O)[C@@H](O)[C@H](O)[C@H]1O)O[C@@H]1[C@@H](O)[C@H](O)[C@@H](O)[C@H](O)[C@@H]1O.NC1=NC2=C(N=CN2[C@@H]2O[C@H](COP(=O)([O-])OP(=O)([O-])O[C@H]3O[C@H](CO)[C@@H](O)[C@H](O)[C@@H]3O)[C@@H](O)[C@H]2O)C(=O)N1>>O=P([O-])(O[C@@H]1[C@H](O)[C@H](O)[C@@H](O)[C@H](O)[C@H]1O)O[C@@H]1[C@@H](O)[C@H](O)[C@@H](O)[C@H](O)[C@@H]1O[C@H]1O[C@H](CO)[C@@H](O)[C@H](O)[C@@H]1O.NC1=NC2=C(N=CN2[C@@H]2O[C@H](COP(=O)([O-])OP(=O)([O-])[O-])[C@@H](O)[C@H]2O)C(=O)N1.[H+]
Status: approved, chemically balanced.
Cross-references: MetaCyc RXN-19965
Comment: RHEA:59080 part of RHEA:59076

Enzymes curated in Swiss-Prot (2 proteins, 2 organisms):
- Aquifex aeolicus (strain VF5): mds, GDP-mannose:di-myo-inositol-1,3'-phosphate beta-1,2-mannosyltransferase (O67214; experimental; PMID:19648237)
- Thermotoga maritima (strain ATCC 43589 / DSM 3109 / JCM 10099 / NBRC 100826 / MSB8): mds, GDP-mannose:di-myo-inositol-1,3'-phosphate beta-1,2-mannosyltransferase (Q9WYJ4; experimental; PMID:19648237)

Literature: PMID:19648237
